NrtR - Bifidobacteriaceae
Bifidobacteriaceae, RegPrecise 3

Biological process: NAD biosynthesis
Effector: Adenosine diphosphate ribose
Regulator family: NrtR
Regulator type: Transcription factor
Genomes: Bifidobacterium longum NCC2705 (6 genes); Bifidobacterium adolescentis ATCC 15703 (2 genes); Bifidobacterium longum subsp. infantis ATCC 15697 (5 genes); Bifidobacterium bifidum NCIMB 41171 (5 genes); Bifidobacterium dentium Bd1 (2 genes); Bifidobacterium animalis subsp. lactis AD011 (2 genes); Bifidobacterium breve DSM 20213 (5 genes); Bifidobacterium angulatum DSM 20098 (6 genes)
Most common sites: TTATGGTCATTGTGACTATAA, TTATAGTCATGTTGACTATAA, TTAAAGTCATGTTGACTATAA, TTATGGTCATGTTGACCATAA, TAATAGTCATAGTGACTATTA, TTATAGTCATTATGACTATAA

Regulated gene orthologs, most conserved first:
- nrtR (Nudix-related transcriptional regulator NrtR): 8 of 8 genomes (BL1373, BAD_1071, Blon_0909, BbifN4_010100002549, BDP_1506, BLA_0733, BIFBRE_01679, BIFANG_01628)
- nadA (Quinolinate synthetase (EC 4.1.99.-)): 5 of 8 genomes (BL1374, Blon_0910, BbifN4_010100002554, BIFBRE_01678, BIFANG_01626)
- nadB (L-aspartate oxidase (EC 1.4.3.16)): 5 of 8 genomes (BL1375, Blon_0911, BbifN4_010100002559, BIFBRE_01677, BIFANG_01625)
- nadC (Quinolinate phosphoribosyltransferase [decarboxylating] (EC 2.4.2.19)): 5 of 8 genomes (BL1376, Blon_0912, BbifN4_010100002564, BIFBRE_01676, BIFANG_01624)
- sufS (Cysteine desulfurase (EC 2.8.1.7)): 5 of 8 genomes (BL1377, Blon_0913, BbifN4_010100002569, BIFBRE_01675, BIFANG_01623)
- niaP (Niacin transporter NiaP): 4 of 8 genomes (BL1378, BAD_1070, BDP_1505, BLA_0732)
